One lipid class (a kind of beta-D-galactosyl-(1->3)-[N-acetyl-alpha-neuraminosyl-(2->6)]-N-acetyl-beta-galactosaminyl-(1->4)-[N-acetyl-alpha-neuraminosyl-(2->8)-N-acetyl-alpha-neuraminosyl-(2->3)]-beta-D-galactosyl-(1->4)-beta-D-glucosyl-(11')-ceramide(3-)), from SwissLipids.
SMILES: [C@@]1(O[C@H]2[C@H]([C@H](O[C@H]([C@@H]2O)O[C@@H]3[C@H](O[C@@H](OC[C@@H]([C@@H](CCCCCCCCCCCCCCCCC)O)NC(=O)*)[C@@H]([C@H]3O)O)CO)CO)O[C@H]4[C@@H]([C@H]([C@@H](O)[C@H](O4)CO[C@]5(O[C@]([C@@H]([C@H](C5)O)NC(C)=O)([C@@H]([C@@H](CO)O)O)[H])C([O-])=O)O[C@@H]6O[C@@H]([C@@H]([C@@H]([C@H]6O)O)O)CO)NC(C)=O)(O[C@]([C@H](NC(=O)C)[C@H](C1)O)([C@@H]([C@H](O[C@]7(O[C@]([C@@H]([C@H](C7)O)NC(C)=O)([C@@H]([C@@H](CO)O)O)[H])C([O-])=O)CO)O)[H])C([O-])=O

This is Ganglioside GT1b alpha(d20:0).